pentamethylcyclopentadecatrienol synthase
Rhea reaction RHEA:43000

Enzyme classification: EC 4.2.3.151, pentamethylcyclopentadecatrienol synthase
Equation: (2E,6E,10E)-geranylgeranyl diphosphate + H2O = (1S,4E,8E,12E)-2,2,5,9,13-pentamethylcyclopentadeca-4,8,12-trien-1-ol + diphosphate
Left side:
- (2E,6E,10E)-geranylgeranyl diphosphate [2-trans,6-trans,10-trans-geranylgeranyl diphosphate(3−)]: CHEBI:58756; formula C20H33O7P2, charge -3; SMILES CC(C)=CCC/C(C)=C/CC/C(C)=C/CC/C(C)=C/COP(=O)([O-])OP(=O)([O-])[O-]
- H2O [water]: CHEBI:15377; formula H2O, charge 0; SMILES O
Right side:
- (1S,4E,8E,12E)-2,2,5,9,13-pentamethylcyclopentadeca-4,8,12-trien-1-ol: CHEBI:82801; formula C20H34O, charge 0; SMILES C/C1=C\CC/C(C)=C/CC(C)(C)[C@@H](O)CC/C(C)=C/CC1
- diphosphate [diphosphate(3−)]: CHEBI:33019; formula HO7P2, charge -3; SMILES O=P([O-])([O-])OP(=O)([O-])O
Reaction SMILES (left to right): CC(C)=CCC/C(C)=C/CC/C(C)=C/CC/C(C)=C/COP(=O)([O-])OP(=O)([O-])[O-].[H]O[H]>>C/C1=C\CC/C(C)=C/CC(C)(C)[C@@H](O)CC/C(C)=C/CC1.O=P([O-])([O-])OP(=O)([O-])O
Status: approved, chemically balanced.
Cross-references: MetaCyc RXN-15708; KEGG R10899

Enzymes curated in Swiss-Prot (1 proteins, 1 organisms):
- Streptomyces sp: dtcycB, Diterpene cyclase DtcycB (M1VDX3; experimental; PMID:23386483)

Literature: PMID:23386483
